A compound

Pathways
* Glucosinolate biosynthesis (map00966)

This compound is S-Cysteinylglycine-thiohydroximate.
KEGG compound C23239
